Pex13 (MGI:MGI:1919379)
GO-CAM causal activity model. Organism: Mus musculus.

Annotated activities:
- Pex13 acts causally upstream of or within locomotory behavior [mutant phenotype: PMID 12897163]
- Pex13 acts causally upstream of or within suckling behavior [mutant phenotype: PMID 12897163]
- Pex13 acts causally upstream of or within fatty acid alpha-oxidation (occurs in skin; occurs in fibroblast) [mutant phenotype: PMID 12897163]
- Pex13 acts causally upstream of or within microtubule-based peroxisome localization (occurs in embryo; occurs in fibroblast) [mutant phenotype: PMID 16449325]
- Pex13 acts causally upstream of or within protein import into peroxisome matrix, docking (occurs in skin; occurs in fibroblast) [mutant phenotype: PMID 12897163]
- Pex13 acts causally upstream of or within neuron migration (occurs in cerebral cortex; results in movement of CNS neuron (sensu Vertebrata)) [mutant phenotype: PMID 12897163]
- Pex13 acts causally upstream of or within cerebral cortex cell migration (occurs in cerebral cortex; results in movement of CNS neuron (sensu Vertebrata)) [mutant phenotype: PMID 12897163]
- Pex13 has peroxisome signal sequence receptor activity [author statement supported by traceable reference: PMID 11829486]
Other statements:
- Pex13 (located in peroxisomal membrane (part of fibroblast)) [direct assay: PMID 16449325]
- Pex13 (located in peroxisomal membrane (part of liver)) [direct assay: PMID 16449325]
- Pex13 (located in peroxisomal membrane) [sequence orthology: GO_REF:0000008]
- Pex13 (located in peroxisome (part of liver)) [direct assay: PMID 11829486]
- Pex13 (located in peroxisome (part of spermatocyte)) [direct assay: PMID 21460186]
- Pex13 (located in peroxisome) [sequence orthology: PMID 11829486]